Data on one enzyme class from the literature (BRENDA)
Reaction: Phosphoramidate + D-hexose = NH3 + alpha-D-hexose 1-phosphate

Smith, R.A.; Theisen, M.C. Phosphoramidate-hexose transphosphorylase (1966), Methods Enzymol., 9, 403-407.
Organisms: Escherichia coli
Natural substrates and products: phosphoramidate + D-glucose -> D-glucose 1-phosphate + NH3 (phosphoramidate, i.e. PNH2, is delivered by KO3PNH3)
Substrates and products: phosphoramidate + 2-deoxy-D-glucose -> 2-deoxy-D-glucose 1-phosphate + NH3; phosphoramidate + 3-O-methylglucose -> 3-O-methylglucose 1-phosphate + NH3; phosphoramidate + D-glucose -> D-glucose 1-phosphate + NH3 (glucose is best substrate, phosphoramidate, i.e. PNH2, is delivered by KO3PNH3); phosphoramidate + fructose -> fructose 1-phosphate + NH3; phosphoramidate + glucosamine -> glucosamine 1-phosphate + NH3; phosphoramidate + mannose -> mannose 1-phosphate + NH3
Inhibitors (-): F- (1.5 mM, at pH 8.7 8% inhibition, at pH 6.5 90% inhibition)
KM: 12.5 mM for glucose (37°C, pH 8.7)
Specific activity: 22.7 µmol/min/mg (37°C, pH 8.7)
pH optimum: 8.7 (assay at)
Temperature optimum: 37 °C (assay at)
Thermal stability: 55 °C (pH 7.5, more than 30 min, no loss of activity); 100 °C (10 min, about 60% loss of activity)
Storage: 4°C or -15°C, 6 years stable

Enzyme: EC 2.7.1.62: phosphoramidate-hexose phosphotransferase.
Class: Transferases > Transferring phosphorus-containing groups > Phosphotransferases with an alcohol group as acceptor
Synonyms: phosphoramidate-hexose transphosphorylase, phosphoramidic-hexose transphosphorylase, phosphotransferase, phosphoramidate-hexose
Smith 1966, Protein: Crookes strain, ATCC 8739